A lipid-related gene of Macaca mulatta (LIPID MAPS Proteome Database).

This is GPIHBP1, glycosylphosphatidylinositol anchored high density lipoprotein binding protein 1 (Macaca mulatta).